Ticlopidine Predicted Metabolism Pathway (PW175940)

Organism: Homo sapiens
Category: Metabolic

Description
Ticlopidine PIS1M1, Ticlopidine PIS1M2, Ticlopidine PIS1M3,Ticlopidine PIS1M4, Ticlopidine PIS2M1, Ticlopidine PIS2M2, Ticlopidine PIS2M3 are metabolites of Ticlopidine predicted with biotransformer.

Proteins
ATP-binding cassette sub-family A member 1 (ABCA1, O95477); Cytochrome P450 1A2 (CYP1A2, P05177); Cytochrome P450 3A4 (CYP3A4, P08684)

Compounds and other labels in the diagram
Liver; Sildenafil; Ticlopidine

References
PMID 35536252